Pathway figure: Regulatory network and interplay of hepatokines, stellakines, myokines and adipokines in nonalcoholic fatty liver diseases and nonalcoholic steatohepatitis
Paper: Regulatory network and interplay of hepatokines, stellakines, myokines and adipokines in nonalcoholic fatty liver diseases and nonalcoholic steatohepatitis. Bing Yang, et al. Front Endocrinol (Lausanne). 2022;13:1007944. PMC9578007, F3
Candidate Homo sapiens genes, from OCR of the figure and alias matching: CDKN2A, AHSG, UCP2, CAT, TLR4, TNF, INS, SLC2A4, SOD1, PPARG, PPARGC1A, FST, ADIPOQ, EGFR, PPARA

Caption: Ingenuity pathway analysis (IPA) of FST and AHSG. (A) IPA investigated the molecular pathways of FST involved in NAFLD and NASH. All identified pathways of FST were screened individually. Representative canonical pathways of FST are associated with other related genes and molecules of NAFLD and NASH. Functional relationships of these genes, molecules and FST are depicted using straight lines with arrows. FST is functionally related to 1. FXR/RXR signaling; 2. Hepatic fibrosis signaling; 3. Type 2 Diabetes Mellitus signaling; 4. PPARα/RXRα signaling; 5. AMPK signaling and 6. NFκB signaling (Right). (B) IPA investigated the molecular pathways of AHSG involved in NAFLD and NASH. All identified pathways of AHSG were screened individually (left). Representative canonical pathways of AHSG are associated with other related genes and molecules of NAFLD and NASH. Functional relationships of these genes and AHSG are depicted using straight lines with arrows. AHSG is functionally related to 1. FXR/RXR signaling; 2. Type 2 Diabetes Mellitus signaling; 3. Hepatic stellate cell activation signaling; 4. NF-κB signaling; 5. LXR/RXR signaling; 6. PPARα/RXRα signaling and 7. PXR/RXR signaling (Right). Solid lines show direct regulation while dotted lines depict indirect interactions. PPARGC1A, Peroxisome proliferator-activated receptor gamma coactivator 1-alpha.
